Interaction of Wnt/Beta-catenin signaling pathway with p53 in AKI and CKD
The crosstalk of Wnt/β-catenin signaling and p53 in acute kidney injury and chronic kidney disease. Wen-Hua Ming, et al. Kidney Res Clin Pract. 2024 Nov;43(6). PMC11615452, F5

In the AKI model, the Wnt/β-catenin signaling pathway is transiently activated, and activated β-catenin can protect the kidney from apoptosis by inhibiting p53 expression or inhibiting p53 activity. In the CKD model, p53 can increase the expression of Wnt ligands through transcriptional regulation, thereby inducing the continuous activation of the Wnt/β-catenin signaling pathway, which leads to the dissociation of the destruction complex composed of axin, CK1, Dvl, APC, and GSK3β, and finally leads to the accumulation of β-catenin in the cytoplasm. The accumulated β-catenin enters the nucleus and promotes renal fibrosis by regulating the transcription of target genes. In addition, the accumulation of β-catenin may also increase the expression of p53, thereby inducing apoptosis and aggravating kidney damage in the process of CKD.AKI, acute kidney injury; APC, adenomatous polyposis coli; CBP, cyclic adenosine monophosphate response-element binding protein; CKD, chronic kidney disease; CK1, casein kinase 1; Dvl, dishevelled; FZD, frizzled protein; GSK3β, glycogen synthase kinase 3β; LEF, lymphoid enhancer binding factor; PRR, pattern recognition receptor; TCF, T-cell factor

Possible Homo sapiens genes, matched automatically to the figure's text: WNT1, WNT2, WNT2B, WNT3, WNT3A, WNT4, WNT6, WNT7A, WNT7B, WNT8A, WNT8B, WNT9A, WNT9B, WNT10A, WNT10B, WNT11, WNT16, WNT5A, WNT5B, FZD1, FZD10, FZD2, FZD3, FZD4, FZD5, FZD6, FZD7, FZD8, FZD9, CSNK1A1, KRT1, CSNK1A1L, PTP4A2, AXIN1, AXIN2, APC, PROC, TP53, TP63, TP73, CTNNB1, CREBBP, EIF4E, OPN1LW, PAG1, PCBP4, HNF4A
